Relations of Homo sapiens FANCA in Comparative Toxicogenomics Database, through Pathway Commons
Pathway Commons computed the links between genes from records about chemicals. Many just mean that two genes share a chemical or a treatment in the cited papers.

FANCA changes the state of IL1B [PMID 37483096]; IL6 [PMID 37483096]; INSR [PMID 22482891]; TNF [PMID 37483096].
FANCA controls expression of BCL2 [PMID 37483096]; MIR17 [PMID 37483096]; PCNA [PMID 37483096]; TRPM7 [PMID 37483096].
FANCA has its expression controlled by CYP3A4 [PMID 33884520]; TP53 [PMID 36634904].
FANCA has its state changed by CXCL8 [PMID 25435355, 28238931]; HSPA1A [PMID 25435355, 31730894].
FANCA is affected by 2,3,7,8-tetrachlorodibenzodioxine [PMID 29704546]; Aflatoxin B2 alpha [PMID 30157460]; Arsenic [PMID 25304211]; Arsenic Trioxide [PMID 20458559]; CH-223191 [PMID 29704546]; Copper [PMID 20971185]; Dasatinib [PMID 20579391]; N(alpha)-methyl-L-tryptophan [PMID 31054353]; Resveratrol [PMID 19167446]; acrylamide [PMID 32763439]; aflatoxin B1 [PMID 22100608]; all-trans-retinoic acid [PMID 33167477]; amiodarone [PMID 19774075]; benzo[a]pyrene [PMID 25435355, 30157460, 32234424, 32417428]; bisphenol A [PMID 25181051, 29275510, 30816183, 32528016, 34947998]; calcitriol [PMID 21592394]; cannabidiol [PMID 36519830]; copper(II) sulfate [PMID 19549813]; coumestrol [PMID 19167446]; dioxygen [PMID 26516004]; doxorubicin [PMID 36634904]; lead(0) [PMID 28903495]; lipopolysaccharide [PMID 36052886, 37483096]; menadione [PMID 20044591]; nickel atom [PMID 24768652, 25583101].
FANCA is affected by nickel sulfate [PMID 22714537]; paracetamol [PMID 22230336, 33387578]; perfluorononanoic acid [PMID 32588087]; perfluorooctanoic acid [PMID 36326898]; phenobarbital [PMID 19159669, 23091169]; polychlorobiphenyl [PMID 21334430]; potassium chromate [PMID 22714537]; rotenone [PMID 18191903]; silicon dioxide [PMID 23806026, 25895662]; sodium arsenite [PMID 28589171, 28595984, 29301061, 34032870, 37682722]; sunitinib [PMID 31533062]; testosterone [PMID 21592394]; urethane [PMID 28818685].